Pan-cancer evaluation of gene expression and somatic alteration data for cancer prognosis prediction
Pan-cancer evaluation of gene expression and somatic alteration data for cancer prognosis prediction. Xingyu Zheng, et al. BMC Cancer. 2021;21:1053. PMC8467202, F1

Workflow of gene-level and pathway-level models. Gene-level data matrix of GE/SPM/CNV is input into the workflow. Genes are pre-filtered either by intersecting with the pathway collection (shown as ‘Path’) or further filtering the genes by intersecting with COSMIC genes (shown as ‘COSMIC’) or significant genes (p-value less than 0.05) in univariable Cox models (shown as ‘Cox’). Then, for the pathway-level models, gene set enrichment is conducted to transform the gene-level matrix into a pathway-level matrix. For GE and CNV data, GSVA is applied and for SPM, odds ratio is applied to conduct gene set enrichment. While for the gene-level models, this step is skipped. With the filtered gene-level data matrix or the transformed pathway-level data matrix as the predictor matrix, we conducted nested cross validation to test the predictive performance of gene-level and pathway-level models. A 5-fold cross validation separates the data into training and test sets. In the training set, a Lasso (least absolute shrinkage and selection operator) or L1-penalized Cox model is fit with the shrinkage parameter chosen by a nested 10-fold cross validation. With the selected predictors and coefficient estimates, the estimated model is applied to the test set and three metrics are adopted to measure the prediction: i) the predictive performance is measured by the concordance index, ii) the model robustness is measured by Fleiss Kappa, iii) the model parsimony is measured by average model size
